Pathway figure: MmpA, a Conserved Membrane Protein Required for Efficient Surface Transport of Trehalose Lipids in Corynebacterineae
Paper: MmpA, a Conserved Membrane Protein Required for Efficient Surface Transport of Trehalose Lipids in Corynebacterineae. Tamaryn J. Cashmore, et al. Biomolecules. 2021 Dec;11(12):1760. PMC8698533, F7

Caption: Proposed role of C. glutamicum MmpA in trehalose corynomycolate synthesis and transport. Corynomycolic acids, synthesized by the FAS-I and FAS-II pathways and Pks13, are linked to trehalose to form keto-TMCM and the keto group is subsequently reduced by CmrA reductase to form hTMCM. The hydroxylated corynomycolic acid in hTMCM is acetylated by the membrane acetyltransferase, TmaT, and AcTMCM transported across the IM by CmpL1 or CmpL4. AcTMCM is deacetylated by an unknown enzyme in the periplasmic space (dashed arrows) and hTMCM used as a corynomycolic acid donor by corynomycolyltransferases (CMTs) to synthesize h2TDCM or mycolated AG. Released trehalose is recycled by the LpqY-SucABC importer complex []. Additional acylation variants exist of hTMCM, AcTMCM and hTDCM []. Results of the current study place NCgl2761 (MmpA, orange) at the same step of the pathway as NCgl2759 (TmaT) [] and NCgl2764 (MtrP) [].
